Pathway: putrescine biosynthesis via agmatine pathway
Organism: Pediococcus pentosaceus (strain ATCC 25745 / CCUG 21536 / LMG 10740 / 183-1w)

Class: Amine and polyamine biosynthesis

Sub-pathway: putrescine from N-carbamoylputrescine (transferase route)
Step 1 of 1: Putrescine carbamoyltransferase, gene ptcA (PEPE_0189), UniProt Q03HM9, EC 2.1.3.6
  carbamoyl phosphate + putrescine = N-carbamoylputrescine + phosphate + H(+) [RHEA:21936]
  Location: Cytoplasm
  Evidence for the pathway: by sequence model
